L-threonine biosynthesis in Corynebacterium aurimucosum (strain ATCC 700975 / DSM 44827 / CIP 107346 / CN-1) (Corynebacterium nigricans)

Class: Amino-acid biosynthesis

Sub-pathway: L-threonine from L-aspartate
Step 4 of 5: Homoserine kinase, gene thrB (cauri_1050), UniProt C3PFP1, EC 2.7.1.39
  L-homoserine + ATP = O-phospho-L-homoserine + ADP + H(+) [RHEA:13985]
  Location: Cytoplasm
  Function: Catalyzes the ATP-dependent phosphorylation of L-homoserine to L-homoserine phosphate.
  Evidence for the pathway: by sequence model
